AQP7 (Homo sapiens): relations recorded in Comparative Toxicogenomics Database (part 1 of 3)
Gene-to-gene relations here were derived automatically, often by joining two papers through a shared chemical. They need not mean that one gene acts on the other.

AQP7 catalyses a step that precedes the step catalysed by AS3MT [PMID 11972053, 22005461, 22868225, 22955273, 25194983, 25325836 and 1 more]; N6AMT1 [PMID 11972053, 21193388].
AQP7 changes the state of AAGAB [PMID 11972053, 32406909]; AAMDC [PMID 11972053, 32406909]; AARS1 [PMID 11972053, 32406909]; AARSD1 [PMID 11972053, 32406909]; AASDHPPT [PMID 11972053, 32406909]; ABCA3 [PMID 11972053, 32406909]; ABCA4 [PMID 11972053, 32406909]; ABCC4 [PMID 11972053, 32406909]; ABHD2 [PMID 11972053, 32406909]; ABI3BP [PMID 11972053, 32406909]; ABL2 [PMID 11972053, 32406909]; ABLIM1 [PMID 11972053, 32406909]; ABLIM3 [PMID 11972053, 32406909]; ABRACL [PMID 11972053, 32406909]; ACACA [PMID 11972053, 32406909]; ACACB [PMID 11972053, 32406909]; ACAP2 [PMID 11972053, 32406909]; ACAT1 [PMID 11972053, 32406909]; ACBD5 [PMID 11972053, 32406909]; ACE2 [PMID 11972053, 32406909]; ACOD1 [PMID 11972053, 32406909]; ACOT7 [PMID 11972053, 32406909]; ACOT9 [PMID 11972053, 32406909]; ACP1 [PMID 11972053, 32406909]; ACSL4 [PMID 11972053, 32406909].
AQP7 changes the state of ACTB [PMID 11972053, 32406909]; ACTL6A [PMID 11972053, 32406909]; ACTN4 [PMID 11972053, 32406909]; ACTR6 [PMID 11972053, 32406909]; ACTR8 [PMID 11972053, 32406909]; ACTRT3 [PMID 11972053, 32406909]; ACVR1 [PMID 11972053, 32406909]; ACYP2 [PMID 11972053, 32406909]; ADAM11 [PMID 11972053, 32406909]; ADAMTS20 [PMID 11972053, 32406909]; ADAMTS6 [PMID 11972053, 32406909]; ADAMTSL3 [PMID 11972053, 32406909]; ADCY7 [PMID 11972053, 32406909]; ADD3 [PMID 11972053, 32406909]; ADGRV1 [PMID 11972053, 32406909]; ADISSP [PMID 11972053, 32406909]; ADK [PMID 11972053, 32406909]; ADM [PMID 11972053, 32406909]; ADM5 [PMID 11972053, 32406909]; ADPRHL1 [PMID 11972053, 32406909]; ADPRM [PMID 11972053, 32406909]; AFAP1 [PMID 11972053, 32406909]; AFDN [PMID 11972053, 32406909]; AFF1 [PMID 11972053, 32406909]; AFF4 [PMID 11972053, 32406909].
AQP7 changes the state of AFG1L [PMID 11972053, 32406909]; AFG2A [PMID 11972053, 32406909]; AGO3 [PMID 11972053, 32406909]; AHCTF1 [PMID 11972053, 32406909]; AHCY [PMID 11972053, 32406909]; AHNAK [PMID 11972053, 32406909]; AHNAK2 [PMID 11972053, 32406909]; AIDA [PMID 11972053, 32406909]; AIG1 [PMID 11972053, 32406909]; AK2 [PMID 11972053, 32406909]; AKAP10 [PMID 11972053, 32406909]; AKAP12 [PMID 11972053, 32406909]; AKAP6 [PMID 11972053, 32406909]; AKIRIN2 [PMID 11972053, 32406909]; ALDH3B1 [PMID 11972053, 32406909]; ALDH7A1 [PMID 11972053, 32406909]; ALDH9A1 [PMID 11972053, 32406909]; ALDOA [PMID 11972053, 32406909]; ALKBH7 [PMID 11972053, 32406909]; ALMS1 [PMID 11972053, 32406909]; ALPK1 [PMID 11972053, 32406909]; AMMECR1 [PMID 11972053, 32406909]; AMN1 [PMID 11972053, 32406909]; AMOTL1 [PMID 11972053, 32406909]; AMOTL2 [PMID 11972053, 32406909].
AQP7 changes the state of AMZ2 [PMID 11972053, 32406909]; ANAPC1 [PMID 11972053, 32406909]; ANKDD1A [PMID 11972053, 32406909]; ANKEF1 [PMID 11972053, 32406909]; ANKFY1 [PMID 11972053, 32406909]; ANKIB1 [PMID 11972053, 32406909]; ANKRD13C [PMID 11972053, 32406909]; ANKRD28 [PMID 11972053, 32406909]; ANKRD36 [PMID 11972053, 32406909]; ANKRD36B [PMID 11972053, 32406909]; ANKRD50 [PMID 11972053, 32406909]; ANKRD52 [PMID 11972053, 32406909]; ANKS1A [PMID 11972053, 32406909]; ANLN [PMID 11972053, 32406909]; ANO6 [PMID 11972053, 32406909]; ANPEP [PMID 11972053, 32406909]; ANXA4 [PMID 11972053, 32406909]; AP1G1 [PMID 11972053, 32406909]; AP2B1 [PMID 11972053, 32406909]; AP2S1 [PMID 11972053, 32406909]; AP3S1 [PMID 11972053, 32406909]; AP4E1 [PMID 11972053, 32406909]; APBB2 [PMID 11972053, 32406909]; APC [PMID 11972053, 32406909]; APEX1 [PMID 11972053, 32406909].
AQP7 changes the state of APOBEC3B [PMID 11972053, 32406909]; APOL2 [PMID 11972053, 32406909]; APOL6 [PMID 11972053, 32406909]; APRT [PMID 11972053, 32406909]; APTX [PMID 11972053, 32406909]; AQR [PMID 11972053, 32406909]; AR [PMID 11972053, 32406909]; ARAP2 [PMID 11972053, 32406909]; ARF3 [PMID 11972053, 32406909]; ARF5 [PMID 11972053, 32406909]; ARFGEF1 [PMID 11972053, 32406909]; ARFGEF2 [PMID 11972053, 32406909]; ARFIP1 [PMID 11972053, 32406909]; ARHGAP11A [PMID 11972053, 32406909]; ARHGAP17 [PMID 11972053, 32406909]; ARHGAP21 [PMID 11972053, 32406909]; ARHGAP26 [PMID 11972053, 32406909]; ARHGAP27P1 [PMID 11972053, 32406909]; ARHGAP29 [PMID 11972053, 32406909]; ARHGAP31 [PMID 11972053, 32406909]; ARHGAP35 [PMID 11972053, 32406909]; ARHGDIB [PMID 11972053, 32406909]; ARHGEF12 [PMID 11972053, 32406909]; ARHGEF28 [PMID 11972053, 32406909]; ARHGEF6 [PMID 11972053, 32406909].
AQP7 changes the state of ARHGEF7 [PMID 11972053, 32406909]; ARID1B [PMID 11972053, 32406909]; ARID5B [PMID 11972053, 32406909]; ARIH1 [PMID 11972053, 32406909]; ARL14EPL [PMID 11972053, 32406909]; ARL3 [PMID 11972053, 32406909]; ARL4D [PMID 11972053, 32406909]; ARL6IP1 [PMID 11972053, 32406909]; ARL6IP6 [PMID 11972053, 32406909]; ARPC3 [PMID 11972053, 32406909]; ARPC5L [PMID 11972053, 32406909]; AS3MT [PMID 11972053, 22955273, 25349987]; ASAP1 [PMID 11972053, 32406909]; ASAP2 [PMID 11972053, 32406909]; ASB3 [PMID 11972053, 32406909]; ASB9 [PMID 11972053, 32406909]; ASCC3 [PMID 11972053, 32406909]; ASF1B [PMID 11972053, 32406909]; ASRGL1 [PMID 11972053, 32406909]; ATAD1 [PMID 11972053, 32406909]; ATAD2 [PMID 11972053, 32406909]; ATE1 [PMID 11972053, 32406909]; ATF4 [PMID 11972053, 32406909]; ATF6 [PMID 11972053, 22959463]; ATF7IP [PMID 11972053, 32406909].
AQP7 changes the state of ATG12 [PMID 11972053, 32406909]; ATG2B [PMID 11972053, 32406909]; ATG4C [PMID 11972053, 32406909]; ATIC [PMID 11972053, 32406909]; ATM [PMID 11972053, 32406909]; ATOX1 [PMID 11972053, 32406909]; ATP11A [PMID 11972053, 32406909]; ATP11C [PMID 11972053, 32406909]; ATP2B4 [PMID 11972053, 32406909]; ATP2C1 [PMID 11972053, 32406909]; ATP5F1C [PMID 11972053, 32406909]; ATP5F1E [PMID 11972053, 32406909]; ATP5IF1 [PMID 11972053, 32406909]; ATP5MC1 [PMID 11972053, 32406909]; ATP5MC2 [PMID 11972053, 32406909]; ATP5MC3 [PMID 11972053, 32406909]; ATP5ME [PMID 11972053, 32406909]; ATP5MG [PMID 11972053, 32406909]; ATP5MJ [PMID 11972053, 32406909]; ATP5MK [PMID 11972053, 32406909]; ATP5PB [PMID 11972053, 32406909]; ATP5PD [PMID 11972053, 32406909]; ATP5PO [PMID 11972053, 32406909]; ATP6V0C [PMID 11972053, 32406909]; ATP6V1D [PMID 11972053, 32406909].
AQP7 changes the state of ATP6V1E1 [PMID 11972053, 32406909]; ATP6V1F [PMID 11972053, 32406909]; ATP8B2 [PMID 11972053, 32406909]; ATP9A [PMID 11972053, 32406909]; ATP9B [PMID 11972053, 32406909]; ATRAID [PMID 11972053, 32406909]; ATRN [PMID 11972053, 32406909]; ATXN10 [PMID 11972053, 32406909]; ATXN1L [PMID 11972053, 32406909]; AURKAIP1 [PMID 11972053, 32406909]; AURKB [PMID 11972053, 32406909]; AVEN [PMID 11972053, 32406909]; AXL [PMID 11972053, 32406909]; AZIN1 [PMID 11972053, 32406909]; B4GALT3 [PMID 11972053, 32406909]; BACH1 [PMID 11972053, 18550526, 32406909]; BAG2 [PMID 11972053, 32406909]; BAHCC1 [PMID 11972053, 32406909]; BAMBI [PMID 11972053, 32406909]; BANF1 [PMID 11972053, 32406909]; BANK1 [PMID 11972053, 32406909]; BAX [PMID 11972053, 32406909]; BCAS2 [PMID 11972053, 32406909]; BCL9 [PMID 11972053, 32406909]; BCLAF1 [PMID 11972053, 32406909].
AQP7 changes the state of BCOR [PMID 11972053, 32406909]; BCR [PMID 11972053, 32406909]; BCS1L [PMID 11972053, 32406909]; BET1 [PMID 11972053, 32406909]; BICC1 [PMID 11972053, 32406909]; BICRAL [PMID 11972053, 32406909]; BIRC5 [PMID 11972053, 32406909]; BIRC6 [PMID 11972053, 32406909]; BLM [PMID 11972053, 32406909]; BLOC1S1 [PMID 11972053, 32406909]; BLOC1S3 [PMID 11972053, 32406909]; BLTP1 [PMID 11972053, 32406909]; BLTP3A [PMID 11972053, 32406909]; BLTP3B [PMID 11972053, 32406909]; BMPR2 [PMID 11972053, 32406909]; BMS1P4 [PMID 11972053, 32406909]; BMT2 [PMID 11972053, 32406909]; BNC1 [PMID 11972053, 32406909]; BNIP3 [PMID 11972053, 32406909]; BOD1L1 [PMID 11972053, 32406909]; BOLA3 [PMID 11972053, 32406909]; BPGM [PMID 11972053, 32406909]; BPTF [PMID 11972053, 32406909]; BRCA2 [PMID 11972053, 32406909]; BRD1 [PMID 11972053, 32406909].
AQP7 changes the state of BRD8 [PMID 11972053, 32406909]; BRPF3 [PMID 11972053, 32406909]; BRWD3 [PMID 11972053, 32406909]; BST2 [PMID 11972053, 32406909]; BTAF1 [PMID 11972053, 32406909]; BTBD10 [PMID 11972053, 32406909]; BTBD3 [PMID 11972053, 32406909]; BTF3 [PMID 11972053, 32406909]; BTF3L4 [PMID 11972053, 32406909]; BTG1 [PMID 11972053, 32406909]; BUB1B [PMID 11972053, 32406909]; BUB3 [PMID 11972053, 32406909]; BUD23 [PMID 11972053, 32406909]; C3 [PMID 11972053, 32406909]; CAB39 [PMID 11972053, 32406909]; CAB39L [PMID 11972053, 32406909]; CACNA1A [PMID 11972053, 32406909]; CACYBP [PMID 11972053, 32406909]; CALCOCO1 [PMID 11972053, 32406909]; CALM1 [PMID 11972053, 32406909]; CAMK2G [PMID 11972053, 32406909]; CAMSAP2 [PMID 11972053, 32406909]; CAPN2 [PMID 11972053, 32406909]; CAPNS1 [PMID 11972053, 32406909]; CAPRIN1 [PMID 11972053, 32406909].
AQP7 changes the state of CAPZA1 [PMID 11972053, 32406909]; CARHSP1 [PMID 11972053, 32406909]; CASK [PMID 11972053, 32406909]; CASP3 [PMID 11972053, 14674888, 17553788, 20083129, 22387748, 23396362 and 3 more]; CASP7 [PMID 11972053, 22387748]; CASP9 [PMID 11972053, 17553788, 22387748]; CAST [PMID 11972053, 32406909]; CATSPERZ [PMID 11972053, 32406909]; CAV1 [PMID 11972053, 32406909]; CAVIN4 [PMID 11972053, 32406909]; CBFB [PMID 11972053, 32406909]; CBL [PMID 11972053, 32406909]; CBLB [PMID 11972053, 32406909]; CBLL1 [PMID 11972053, 32406909]; CBR1 [PMID 11972053, 32406909]; CBS [PMID 11972053, 32406909]; CBX7 [PMID 11972053, 32406909]; CBY1 [PMID 11972053, 32406909]; CCDC115 [PMID 11972053, 32406909]; CCDC117 [PMID 11972053, 32406909]; CCDC127 [PMID 11972053, 32406909]; CCDC167 [PMID 11972053, 32406909]; CCDC169 [PMID 11972053, 32406909]; CCDC28A [PMID 11972053, 32406909]; CCDC34 [PMID 11972053, 32406909].
AQP7 changes the state of CCDC43 [PMID 11972053, 32406909]; CCDC59 [PMID 11972053, 32406909]; CCDC69 [PMID 11972053, 32406909]; CCDC90B [PMID 11972053, 32406909]; CCDC93 [PMID 11972053, 32406909]; CCL26 [PMID 11972053, 32406909]; CCNA2 [PMID 11972053, 32406909]; CCNB2 [PMID 11972053, 32406909]; CCND3 [PMID 11972053, 32406909]; CCNDBP1 [PMID 11972053, 32406909]; CCNH [PMID 11972053, 32406909]; CCNYL2 [PMID 11972053, 32406909]; CCP110 [PMID 11972053, 32406909]; CCSAP [PMID 11972053, 32406909]; CCSER2 [PMID 11972053, 32406909]; CCT2 [PMID 11972053, 32406909]; CCT4 [PMID 11972053, 32406909]; CCT5 [PMID 11972053, 32406909]; CCT7 [PMID 11972053, 32406909]; CCT8 [PMID 11972053, 32406909]; CD24 [PMID 11972053, 32406909]; CD2AP [PMID 11972053, 32406909]; CDA [PMID 11972053, 32406909]; CDAN1 [PMID 11972053, 32406909]; CDC14A [PMID 11972053, 32406909].
AQP7 changes the state of CDC14B [PMID 11972053, 32406909]; CDC20 [PMID 11972053, 32406909]; CDC42 [PMID 11972053, 32406909]; CDC42BPA [PMID 11972053, 32406909]; CDC42BPB [PMID 11972053, 32406909]; CDC42EP3 [PMID 11972053, 32406909]; CDC42EP4 [PMID 11972053, 32406909]; CDC45 [PMID 11972053, 32406909]; CDCA2 [PMID 11972053, 32406909]; CDCA5 [PMID 11972053, 32406909]; CDCA8 [PMID 11972053, 32406909]; CDH1 [PMID 11972053, 31773452]; CDH8 [PMID 11972053, 32406909]; CDK12 [PMID 11972053, 32406909]; CDK14 [PMID 11972053, 32406909]; CDK17 [PMID 11972053, 32406909]; CDK2AP1 [PMID 11972053, 32406909]; CDK2AP2 [PMID 11972053, 32406909]; CDK5 [PMID 11972053, 32406909]; CDK5R1 [PMID 11972053, 18242949]; CDK5RAP2 [PMID 11972053, 32406909]; CDK6 [PMID 11972053, 32406909]; CDK9 [PMID 11972053, 32406909]; CDKL5 [PMID 11972053, 32406909]; CDKN1A [PMID 11972053, 32406909].
AQP7 changes the state of CDKN2A [PMID 11972053, 32406909]; CDKN2AIPNL [PMID 11972053, 32406909]; CDKN2C [PMID 11972053, 32406909]; CDKN3 [PMID 11972053, 32406909]; CEBPB [PMID 11972053, 16008523]; CEBPG [PMID 11972053, 32406909]; CELSR1 [PMID 11972053, 32406909]; CENPA [PMID 11972053, 32406909]; CENPE [PMID 11972053, 32406909]; CENPF [PMID 11972053, 32406909]; CENPH [PMID 11972053, 32406909]; CENPL [PMID 11972053, 32406909]; CENPW [PMID 11972053, 32406909]; CEP112 [PMID 11972053, 32406909]; CEP120 [PMID 11972053, 32406909]; CEP135 [PMID 11972053, 32406909]; CEP152 [PMID 11972053, 32406909]; CEP170 [PMID 11972053, 32406909]; CEP192 [PMID 11972053, 32406909]; CEP20 [PMID 11972053, 32406909]; CEP250 [PMID 11972053, 32406909]; CEP350 [PMID 11972053, 32406909]; CEP44 [PMID 11972053, 32406909]; CEP83 [PMID 11972053, 32406909]; CEP97 [PMID 11972053, 32406909].
AQP7 changes the state of CERK [PMID 11972053, 32406909]; CERS6 [PMID 11972053, 32406909]; CERT1 [PMID 11972053, 32406909]; CETN2 [PMID 11972053, 32406909]; CETN3 [PMID 11972053, 32406909]; CFAP20 [PMID 11972053, 32406909]; CFAP97 [PMID 11972053, 32406909]; CGNL1 [PMID 11972053, 32406909]; CGRRF1 [PMID 11972053, 32406909]; CH25H [PMID 11972053, 32406909]; CHAC1 [PMID 11972053, 32406909]; CHASERR [PMID 11972053, 32406909]; CHCHD1 [PMID 11972053, 32406909]; CHCHD2 [PMID 11972053, 32406909]; CHCHD3 [PMID 11972053, 32406909]; CHCHD4 [PMID 11972053, 32406909]; CHCHD5 [PMID 11972053, 32406909]; CHD2 [PMID 11972053, 32406909]; CHD3 [PMID 11972053, 32406909]; CHD6 [PMID 11972053, 32406909]; CHD8 [PMID 11972053, 32406909]; CHD9 [PMID 11972053, 32406909]; CHFR [PMID 11972053, 32406909]; CHM [PMID 11972053, 32406909]; CHMP5 [PMID 11972053, 32406909].
AQP7 changes the state of CHN1 [PMID 11972053, 32406909]; CHORDC1 [PMID 11972053, 32406909]; CHP1 [PMID 11972053, 32406909]; CHRDL1 [PMID 11972053, 32406909]; CHST11 [PMID 11972053, 32406909]; CHTF18 [PMID 11972053, 32406909]; CHUK [PMID 11972053, 33097607]; CIAO2A [PMID 11972053, 32406909]; CIAO2B [PMID 11972053, 32406909]; CIART [PMID 11972053, 32406909]; CIR1 [PMID 11972053, 32406909]; CIT [PMID 11972053, 32406909]; CITED2 [PMID 11972053, 32406909]; CKAP2L [PMID 11972053, 32406909]; CKAP5 [PMID 11972053, 32406909]; CKLF [PMID 11972053, 32406909]; CKS1B [PMID 11972053, 32406909]; CKS2 [PMID 11972053, 32406909]; CLASP1 [PMID 11972053, 32406909]; CLASP2 [PMID 11972053, 32406909]; CLDN14 [PMID 11972053, 32406909]; CLDN3 [PMID 11972053, 32406909]; CLEC11A [PMID 11972053, 32406909]; CLEC2B [PMID 11972053, 32406909]; CLIC1 [PMID 11972053, 32406909].
AQP7 changes the state of CLIC4 [PMID 11972053, 32406909]; CLIP1 [PMID 11972053, 32406909]; CLIP2 [PMID 11972053, 32406909]; CLNS1A [PMID 11972053, 32406909]; CLPP [PMID 11972053, 32406909]; CLPX [PMID 11972053, 32406909]; CLTA [PMID 11972053, 32406909]; CLTB [PMID 11972053, 32406909]; CLTC [PMID 11972053, 32406909]; CLTRN [PMID 11972053, 32406909]; CMC1 [PMID 11972053, 32406909]; CMSS1 [PMID 11972053, 32406909]; CNBP [PMID 11972053, 32406909]; CNIH4 [PMID 11972053, 32406909]; CNKSR3 [PMID 11972053, 32406909]; CNOT1 [PMID 11972053, 32406909]; CNOT2 [PMID 11972053, 32406909]; CNOT6 [PMID 11972053, 32406909]; CNOT9 [PMID 11972053, 32406909]; CNRIP1 [PMID 11972053, 32406909]; CNST [PMID 11972053, 32406909]; COA1 [PMID 11972053, 32406909]; COA4 [PMID 11972053, 32406909]; COA8 [PMID 11972053, 32406909]; COG2 [PMID 11972053, 32406909].
AQP7 changes the state of COG3 [PMID 11972053, 32406909]; COG6 [PMID 11972053, 32406909]; COL12A1 [PMID 11972053, 32406909]; COL27A1 [PMID 11972053, 32406909]; COL3A1 [PMID 11972053, 32406909]; COL4A1 [PMID 11972053, 32406909]; COL5A1 [PMID 11972053, 32406909]; COL5A2 [PMID 11972053, 32406909]; COL6A3 [PMID 11972053, 32406909]; COMMD1 [PMID 11972053, 32406909]; COMMD10 [PMID 11972053, 32406909]; COMMD4 [PMID 11972053, 32406909]; COMMD6 [PMID 11972053, 32406909]; COMMD9 [PMID 11972053, 32406909]; COPB1 [PMID 11972053, 32406909]; COPRS [PMID 11972053, 32406909]; COPS4 [PMID 11972053, 32406909]; COPS6 [PMID 11972053, 32406909]; COPS8 [PMID 11972053, 32406909]; COPS9 [PMID 11972053, 32406909]; COPZ1 [PMID 11972053, 32406909]; COQ10B [PMID 11972053, 32406909]; COQ2 [PMID 11972053, 32406909]; COQ3 [PMID 11972053, 32406909]; COQ5 [PMID 11972053, 32406909].
AQP7 changes the state of COTL1 [PMID 11972053, 32406909]; COX14 [PMID 11972053, 32406909]; COX16 [PMID 11972053, 32406909]; COX4I1 [PMID 11972053, 32406909]; COX5A [PMID 11972053, 32406909]; COX5B [PMID 11972053, 32406909]; COX6A1 [PMID 11972053, 32406909]; COX6B1 [PMID 11972053, 32406909]; COX6C [PMID 11972053, 32406909]; COX7A2 [PMID 11972053, 32406909]; COX7A2L [PMID 11972053, 32406909]; COX7B [PMID 11972053, 32406909]; COX7C [PMID 11972053, 32406909]; COX8A [PMID 11972053, 32406909]; CPEB2 [PMID 11972053, 32406909]; CPEB3 [PMID 11972053, 32406909]; CPEB4 [PMID 11972053, 32406909]; CPLANE1 [PMID 11972053, 32406909]; CPS1 [PMID 11972053, 32406909]; CPSF1 [PMID 11972053, 32406909]; CPSF2 [PMID 11972053, 32406909]; CPSF3 [PMID 11972053, 32406909]; CRAMP1 [PMID 11972053, 32406909]; CREB1 [PMID 11972053, 32406909]; CREB3L2 [PMID 11972053, 32406909].
AQP7 changes the state of CREB5 [PMID 11972053, 32406909]; CREBBP [PMID 11972053, 20199942, 32406909, 33097607]; CREBRF [PMID 11972053, 32406909]; CRIP2 [PMID 11972053, 32406909]; CRIPT [PMID 11972053, 32406909]; CRYL1 [PMID 11972053, 32406909]; CRYZL1 [PMID 11972053, 32406909]; CSE1L [PMID 11972053, 32406909]; CSNK1E [PMID 11972053, 29109149]; CSNK1G3 [PMID 11972053, 32406909]; CSNK2B [PMID 11972053, 32406909]; CSRNP3 [PMID 11972053, 32406909]; CSRP2 [PMID 11972053, 32406909]; CSTF1 [PMID 11972053, 32406909]; CTBP2 [PMID 11972053, 32406909]; CTCF [PMID 11972053, 32406909]; CTDSPL2 [PMID 11972053, 32406909]; CTNNB1 [PMID 11972053, 32406909]; CTTNBP2NL [PMID 11972053, 32406909]; CUEDC2 [PMID 11972053, 32406909]; CUL2 [PMID 11972053, 32406909]; CUL3 [PMID 11972053, 32406909]; CUL5 [PMID 11972053, 32406909]; CUL9 [PMID 11972053, 32406909]; CUX1 [PMID 11972053, 32406909].
AQP7 changes the state of CWC22 [PMID 11972053, 32406909]; CWC27 [PMID 11972053, 32406909]; CWF19L1 [PMID 11972053, 32406909]; CXCL8 [PMID 11972053, 25680285]; CYC1 [PMID 11972053, 32406909]; CYCS [PMID 11972053, 17553788]; CYFIP1 [PMID 11972053, 32406909]; CYP26B1 [PMID 11972053, 32406909]; CYSTM1 [PMID 11972053, 32406909]; CYTH3 [PMID 11972053, 32406909]; CYTOR [PMID 11972053, 32406909]; DAAM1 [PMID 11972053, 32406909]; DANCR [PMID 11972053, 32406909]; DAPK1 [PMID 11972053, 30177839]; DARS1-AS1 [PMID 11972053, 32406909]; DBF4 [PMID 11972053, 32406909]; DBI [PMID 11972053, 32406909]; DBT [PMID 11972053, 32406909]; DCAKD [PMID 11972053, 32406909]; DCK [PMID 11972053, 32406909]; DCP2 [PMID 11972053, 32406909]; DCTN3 [PMID 11972053, 32406909]; DCTN5 [PMID 11972053, 32406909]; DCTPP1 [PMID 11972053, 32406909]; DCUN1D5 [PMID 11972053, 32406909].
AQP7 changes the state of DDHD1 [PMID 11972053, 32406909]; DDIT3 [PMID 11972053, 32406909]; DDIT4 [PMID 11972053, 16008523]; DDT [PMID 11972053, 32406909]; DDX1 [PMID 11972053, 32406909]; DDX17 [PMID 11972053, 32406909]; DDX3X [PMID 11972053, 32406909]; DDX42 [PMID 11972053, 32406909]; DDX5 [PMID 11972053, 32406909]; DDX60 [PMID 11972053, 32406909]; DDX60L [PMID 11972053, 32406909]; DECR1 [PMID 11972053, 32406909]; DENND5A [PMID 11972053, 32406909]; DERA [PMID 11972053, 32406909]; DFFA [PMID 11972053, 32406909]; DGKA [PMID 11972053, 32406909]; DGKH [PMID 11972053, 32406909]; DGUOK [PMID 11972053, 32406909]; DHRS2 [PMID 11972053, 32406909]; DHX15 [PMID 11972053, 32406909]; DIABLO [PMID 11972053, 32406909]; DIAPH2 [PMID 11972053, 32406909]; DICER1 [PMID 11972053, 32406909]; DIP2A [PMID 11972053, 32406909]; DIP2B [PMID 11972053, 32406909].
AQP7 changes the state of DLAT [PMID 11972053, 32406909]; DLG1 [PMID 11972053, 32406909]; DLG5 [PMID 11972053, 32406909]; DLGAP1-AS2 [PMID 11972053, 32406909]; DLST [PMID 11972053, 32406909]; DMAC1 [PMID 11972053, 32406909]; DMAC2 [PMID 11972053, 32406909]; DMD [PMID 11972053, 32406909]; DNA2 [PMID 11972053, 32406909]; DNAAF10 [PMID 11972053, 32406909]; DNAH1 [PMID 11972053, 32406909]; DNAJB1 [PMID 11972053, 32406909]; DNAJB14 [PMID 11972053, 32406909]; DNAJC13 [PMID 11972053, 32406909]; DNAL1 [PMID 11972053, 32406909]; DNM2 [PMID 11972053, 32406909]; DNMBP [PMID 11972053, 32406909]; DNMT3B [PMID 11972053, 32406909]; DOCK1 [PMID 11972053, 32406909]; DOCK10 [PMID 11972053, 32406909]; DOCK11 [PMID 11972053, 32406909]; DOCK4 [PMID 11972053, 32406909]; DOCK5 [PMID 11972053, 32406909]; DOCK6 [PMID 11972053, 32406909]; DOCK7 [PMID 11972053, 32406909].
AQP7 changes the state of DOCK9 [PMID 11972053, 32406909]; DOP1B [PMID 11972053, 32406909]; DPCD [PMID 11972053, 32406909]; DPP8 [PMID 11972053, 32406909]; DPP9 [PMID 11972053, 32406909]; DPY19L4 [PMID 11972053, 32406909]; DPY30 [PMID 11972053, 32406909]; DRG1 [PMID 11972053, 32406909]; DROSHA [PMID 11972053, 32406909]; DST [PMID 11972053, 32406909]; DSTN [PMID 11972053, 32406909]; DSTYK [PMID 11972053, 32406909]; DTD1 [PMID 11972053, 32406909]; DTWD1 [PMID 11972053, 32406909]; DTYMK [PMID 11972053, 32406909]; DUSP1 [PMID 11972053, 32406909]; DUT [PMID 11972053, 32406909]; DYNC1H1 [PMID 11972053, 32406909]; DYNC1LI1 [PMID 11972053, 32406909]; DYNC1LI2 [PMID 11972053, 32406909]; DYNLL1 [PMID 11972053, 32406909]; DYNLRB1 [PMID 11972053, 32406909]; DYRK1A [PMID 11972053, 32406909]; DYRK2 [PMID 11972053, 32406909]; DYSF [PMID 11972053, 32406909].
AQP7 changes the state of DZIP1L [PMID 11972053, 32406909]; E2F7 [PMID 11972053, 32406909]; E2F8 [PMID 11972053, 32406909]; EBP [PMID 11972053, 32406909]; ECHS1 [PMID 11972053, 32406909]; ECI2 [PMID 11972053, 32406909]; ECPAS [PMID 11972053, 32406909]; ECT2 [PMID 11972053, 32406909]; EEA1 [PMID 11972053, 32406909]; EEF1A1 [PMID 11972053, 32406909]; EEF1B2 [PMID 11972053, 32406909]; EEF1G [PMID 11972053, 32406909]; EEIG1 [PMID 11972053, 32406909]; EFEMP1 [PMID 11972053, 22872678]; EFHD2 [PMID 11972053, 32406909]; EFR3A [PMID 11972053, 32406909]; EGF [PMID 11972053, 31773452]; EGFR [PMID 11972053, 32406909]; EGR1 [PMID 11972053, 32406909]; EHMT1 [PMID 11972053, 32406909]; EIF1 [PMID 11972053, 32406909]; EIF1AY [PMID 11972053, 32406909]; EIF1B [PMID 11972053, 32406909]; EIF2AK2 [PMID 11972053, 32406909]; EIF2D [PMID 11972053, 32406909].
AQP7 changes the state of EIF2S1 [PMID 11972053, 32406909]; EIF2S2 [PMID 11972053, 32406909]; EIF3A [PMID 11972053, 32406909]; EIF3E [PMID 11972053, 32406909]; EIF3F [PMID 11972053, 32406909]; EIF3G [PMID 11972053, 32406909]; EIF3I [PMID 11972053, 32406909]; EIF3K [PMID 11972053, 32406909]; EIF3L [PMID 11972053, 32406909]; EIF3M [PMID 11972053, 32406909]; EIF4E [PMID 11972053, 12781867]; EIF4E3 [PMID 11972053, 32406909]; EIF4EBP1 [PMID 11972053, 32406909]; EIF4G1 [PMID 11972053, 12781867, 32406909]; EIF4G3 [PMID 11972053, 32406909]; EIF4H [PMID 11972053, 32406909]; EIF5A [PMID 11972053, 32406909]; EIF6 [PMID 11972053, 32406909]; EIPR1 [PMID 11972053, 32406909]; ELF1 [PMID 11972053, 32406909]; ELK1 [PMID 11972053, 16008523]; ELK3 [PMID 11972053, 32406909]; ELL2 [PMID 11972053, 32406909]; ELOB [PMID 11972053, 32406909]; ELOC [PMID 11972053, 32406909].
AQP7 changes the state of EMC2 [PMID 11972053, 32406909]; EMC7 [PMID 11972053, 32406909]; EMD [PMID 11972053, 32406909]; EMG1 [PMID 11972053, 32406909]; EML1 [PMID 11972053, 32406909]; EMP2 [PMID 11972053, 32406909]; EMSY [PMID 11972053, 32406909]; ENAH [PMID 11972053, 32406909]; ENO1 [PMID 11972053, 32406909]; ENSA [PMID 11972053, 32406909]; ENY2 [PMID 11972053, 32406909]; EP300 [PMID 11972053, 32406909, 33097607]; EP400 [PMID 11972053, 32406909]; EPB41L3 [PMID 11972053, 32406909]; EPB41L4A-AS1 [PMID 11972053, 32406909]; EPB41L5 [PMID 11972053, 32406909]; EPC2 [PMID 11972053, 32406909]; EPCIP [PMID 11972053, 32406909]; EPG5 [PMID 11972053, 32406909]; EPHA4 [PMID 11972053, 32406909]; EPRS1 [PMID 11972053, 32406909]; ERAL1 [PMID 11972053, 32406909]; ERC1 [PMID 11972053, 32406909]; ERCC6 [PMID 11972053, 32406909]; ERCC6L [PMID 11972053, 32406909].
AQP7 changes the state of ERG28 [PMID 11972053, 32406909]; ERH [PMID 11972053, 32406909]; ERI3 [PMID 11972053, 32406909]; ERMP1 [PMID 11972053, 32406909]; ERN1 [PMID 11972053, 32406909]; ERP29 [PMID 11972053, 32406909]; ESCO1 [PMID 11972053, 32406909]; ESCO2 [PMID 11972053, 32406909]; ESD [PMID 11972053, 32406909]; ESPL1 [PMID 11972053, 32406909]; ESR1 [PMID 11014213, 11972053, 15963345]; ESYT1 [PMID 11972053, 32406909]; ETFA [PMID 11972053, 32406909]; ETFB [PMID 11972053, 32406909]; ETS1 [PMID 11972053, 30177839]; ETS2 [PMID 11972053, 32406909]; ETV1 [PMID 11972053, 32406909]; ETV3 [PMID 11972053, 32406909]; ETV5 [PMID 11972053, 32406909]; EVA1A [PMID 11972053, 32406909]; EVA1B [PMID 11972053, 32406909]; EVC [PMID 11972053, 32406909]; EVPL [PMID 11972053, 32406909]; EXOC2 [PMID 11972053, 32406909]; EXOC4 [PMID 11972053, 32406909].
AQP7 changes the state of EXOC6B [PMID 11972053, 32406909]; EXOSC1 [PMID 11972053, 32406909]; EXOSC8 [PMID 11972053, 32406909]; EYA1 [PMID 11972053, 32406909]; EYA4 [PMID 11972053, 32406909]; FABP4 [PMID 11972053, 32406909]; FABP5 [PMID 11972053, 32406909]; FAM120A [PMID 11972053, 32406909]; FAM13B [PMID 11972053, 32406909]; FAM162A [PMID 11972053, 32406909]; FAM168A [PMID 11972053, 32406909]; FAM20B [PMID 11972053, 32406909]; FAM210A [PMID 11972053, 32406909]; FAM210B [PMID 11972053, 32406909]; FAM220A [PMID 11972053, 32406909]; FAM53B [PMID 11972053, 32406909]; FAM83D [PMID 11972053, 32406909]; FAM86DP [PMID 11972053, 32406909]; FAM86EP [PMID 11972053, 32406909]; FAM91A1 [PMID 11972053, 32406909]; FANCD2 [PMID 11972053, 32406909]; FANCI [PMID 11972053, 32406909]; FANCL [PMID 11972053, 28535027]; FAR1 [PMID 11972053, 32406909]; FARP1 [PMID 11972053, 32406909].
AQP7 changes the state of FARSB [PMID 11972053, 32406909]; FAS [PMID 11972053, 32406909]; FASN [PMID 11972053, 32406909]; FAT4 [PMID 11972053, 32406909]; FAU [PMID 11972053, 32406909]; FBF1 [PMID 11972053, 32406909]; FBL [PMID 11972053, 32406909]; FBN1 [PMID 11972053, 32406909]; FBN2 [PMID 11972053, 32406909]; FBRSL1 [PMID 11972053, 32406909]; FBXL20 [PMID 11972053, 32406909]; FBXO42 [PMID 11972053, 32406909]; FBXW11 [PMID 11972053, 32406909]; FBXW8 [PMID 11972053, 32406909]; FCGBP [PMID 11972053, 32406909]; FCHO2 [PMID 11972053, 32406909]; FCHSD1 [PMID 11972053, 32406909]; FDFT1 [PMID 11972053, 32406909]; FDPS [PMID 11972053, 32406909]; FDX1 [PMID 11972053, 32406909]; FEM1C [PMID 11972053, 32406909]; FEN1 [PMID 11972053, 32406909]; FER [PMID 11972053, 32406909]; FER1L4 [PMID 11972053, 32406909]; FHIP1A [PMID 11972053, 32406909].
AQP7 changes the state of FHL2 [PMID 11972053, 32406909]; FIGN [PMID 11972053, 32406909]; FIGNL1 [PMID 11972053, 32406909]; FIS1 [PMID 11972053, 32406909]; FKBP1A [PMID 11972053, 32406909]; FKTN [PMID 11972053, 32406909]; FLNA [PMID 11972053, 32406909]; FLNB [PMID 11972053, 32406909]; FLNC [PMID 11972053, 32406909]; FLYWCH1 [PMID 11972053, 32406909]; FMN2 [PMID 11972053, 32406909]; FMNL2 [PMID 11972053, 32406909]; FMR1 [PMID 11972053, 32406909]; FN1 [PMID 11972053, 32406909]; FN3KRP [PMID 11972053, 32406909]; FNBP1 [PMID 11972053, 32406909]; FNBP1L [PMID 11972053, 32406909]; FNDC11 [PMID 11972053, 32406909]; FNIP1 [PMID 11972053, 32406909]; FOS [PMID 11972053, 32406909]; FOXA1 [PMID 11972053, 32406909]; FOXJ2 [PMID 11972053, 32406909]; FOXK1 [PMID 11972053, 32406909]; FOXN2 [PMID 11972053, 32406909]; FOXO3 [PMID 11972053, 32406909].
AQP7 changes the state of FRG1 [PMID 11972053, 32406909]; FRS2 [PMID 11972053, 32406909]; FRYL [PMID 11972053, 32406909]; FSTL3 [PMID 11972053, 32406909]; FTL [PMID 11972053, 32406909]; FUBP3 [PMID 11972053, 32406909]; FUNDC1 [PMID 11972053, 32406909]; FXN [PMID 11972053, 32406909]; G0S2 [PMID 11972053, 32406909]; G2E3 [PMID 11972053, 32406909]; G3BP1 [PMID 11972053, 32406909]; G3BP2 [PMID 11972053, 32406909]; G6PC3 [PMID 11972053, 32406909]; GABARAP [PMID 11972053, 32406909]; GABBR1 [PMID 11972053, 32406909]; GABRA3 [PMID 11972053, 32406909]; GADD45GIP1 [PMID 11972053, 32406909]; GALC [PMID 11972053, 32406909]; GALK2 [PMID 11972053, 32406909]; GAN [PMID 11972053, 32406909]; GAPVD1 [PMID 11972053, 32406909]; GAR1 [PMID 11972053, 32406909]; GAS5 [PMID 11972053, 32406909]; GATA6 [PMID 11972053, 32406909]; GBF1 [PMID 11972053, 32406909].
AQP7 changes the state of GCA [PMID 11972053, 32406909]; GCLC [PMID 11972053, 32406909]; GCN1 [PMID 11972053, 32406909]; GDF15 [PMID 11972053, 32406909]; GDI2 [PMID 11972053, 32406909]; GEM [PMID 11972053, 32406909]; GEMIN2 [PMID 11972053, 32406909]; GEMIN6 [PMID 11972053, 32406909]; GFM1 [PMID 11972053, 32406909]; GFPT1 [PMID 11972053, 32406909]; GGCT [PMID 11972053, 32406909]; GGH [PMID 11972053, 32406909]; GHITM [PMID 11972053, 32406909]; GIHCG [PMID 11972053, 32406909]; GINS2 [PMID 11972053, 32406909]; GINS3 [PMID 11972053, 32406909]; GK [PMID 11972053, 32406909]; GLCCI1 [PMID 11972053, 32406909]; GLIPR2 [PMID 11972053, 32406909]; GLIS1 [PMID 11972053, 32406909]; GLO1 [PMID 11972053, 32406909]; GLRX3 [PMID 11972053, 32406909]; GLRX5 [PMID 11972053, 32406909]; GLUD1 [PMID 11972053, 32406909]; GMCL1 [PMID 11972053, 32406909].
AQP7 changes the state of GMPPA [PMID 11972053, 32406909]; GNAI2 [PMID 11972053, 32406909]; GNAI3 [PMID 11972053, 32406909]; GNB2 [PMID 11972053, 32406909]; GNE [PMID 11972053, 32406909]; GNG10 [PMID 11972053, 32406909]; GNG11 [PMID 11972053, 32406909]; GNPAT [PMID 11972053, 32406909]; GNPDA1 [PMID 11972053, 32406909]; GNPNAT1 [PMID 11972053, 32406909]; GNPTAB [PMID 11972053, 32406909]; GOLGA3 [PMID 11972053, 32406909]; GOLGA7 [PMID 11972053, 32406909]; GOLGB1 [PMID 11972053, 32406909]; GOLT1B [PMID 11972053, 32406909]; GON4L [PMID 11972053, 32406909]; GORASP2 [PMID 11972053, 32406909]; GOT1 [PMID 11972053, 32406909]; GOT2 [PMID 11972053, 32406909]; GPATCH11 [PMID 11972053, 32406909]; GPATCH8 [PMID 11972053, 32406909]; GPHN [PMID 11972053, 32406909]; GPM6A [PMID 11972053, 32406909]; GPS1 [PMID 11972053, 32406909]; GPSM2 [PMID 11972053, 32406909].
AQP7 changes the state of GPT2 [PMID 11972053, 32406909]; GPX1 [PMID 11972053, 32406909]; GPX8 [PMID 11972053, 32406909]; GRAMD1B [PMID 11972053, 32406909]; GRB10 [PMID 11972053, 32406909]; GRB2 [PMID 11972053, 14674888]; GREM1 [PMID 11972053, 32406909]; GRHL1 [PMID 11972053, 32406909]; GRPEL2 [PMID 11972053, 32406909]; GSKIP [PMID 11972053, 32406909]; GSTM3 [PMID 11972053, 32406909]; GSTO1 [PMID 11972053, 32406909]; GSTP1 [PMID 11972053, 32406909]; GSTT1 [PMID 11972053, 32406909]; GSTZ1 [PMID 11972053, 32406909]; GTDC1 [PMID 11972053, 32406909]; GTF2A1 [PMID 11972053, 32406909]; GTF2A2 [PMID 11972053, 32406909]; GTF2B [PMID 11972053, 32406909]; GTF2F2 [PMID 11972053, 32406909]; GTF2H5 [PMID 11972053, 32406909]; GTF3C3 [PMID 11972053, 32406909]; GTPBP1 [PMID 11972053, 32406909]; GUK1 [PMID 11972053, 32406909]; GULP1 [PMID 11972053, 32406909].
AQP7 changes the state of GYG1 [PMID 11972053, 32406909]; H1-3 [PMID 11972053, 32406909]; H2AC20 [PMID 11972053, 32406909]; H2ACP1 [PMID 11972053, 32406909]; H2AX [PMID 11972053, 32406909]; H2AZ1 [PMID 11972053, 32406909]; H3-3A [PMID 11972053, 32406909]; H3-3B [PMID 11972053, 32406909]; H4C1 [PMID 11972053, 32406909]; H4C11 [PMID 11972053, 32406909]; H4C12 [PMID 11972053, 32406909]; H4C13 [PMID 11972053, 32406909]; H4C14 [PMID 11972053, 32406909]; H4C15 [PMID 11972053, 32406909]; H4C16 [PMID 11972053, 32406909]; H4C2 [PMID 11972053, 32406909]; H4C3 [PMID 11972053, 32406909]; H4C4 [PMID 11972053, 32406909]; H4C5 [PMID 11972053, 32406909]; H4C6 [PMID 11972053, 32406909]; H4C8 [PMID 11972053, 32406909]; H4C9 [PMID 11972053, 32406909]; HACE1 [PMID 11972053, 32406909]; HAT1 [PMID 11972053, 32406909]; HAUS6 [PMID 11972053, 32406909].